Regulation of oogenesis enabled by paqr7a, paqr7b and paqr8 Drer
Organism: Danio rerio
Type: Gene Ontology causal activity model
Gene products: paqr7a, paqr7b, paqr8

Activities:
1. activity of paqr7a [genetic interaction: PMID 42555221]
   is causally upstream of or within regulation of oogenesis [genetic interaction: PMID 42555221]
2. activity of paqr7b [genetic interaction: PMID 42555221]
   is causally upstream of or within regulation of oogenesis [genetic interaction: PMID 42555221]
3. activity of paqr8 [genetic interaction: PMID 42555221]
   is causally upstream of or within regulation of oogenesis [genetic interaction: PMID 42555221]